NMUR1-mediated signaling via G-alpha-11 (phospholipase c-activating, IP3) following NMU-25 binding (Human).
Organism: Homo sapiens
Type: Gene Ontology causal activity model
Gene products: GNA11, NMU, NMUR1, PLCD1

Activities in causal order:
1. neuropeptide activity, enabled by NMU [direct assay: PMID 15331768]
   input: NMUR1 [PMID 15331768]
   occurs in: extracellular region [PMID 15331768]
   part of: phospholipase C-activating G protein-coupled receptor signaling pathway [PMID 15331768]
   directly positively regulates (+) step 2 (NMUR1 G protein-coupled receptor activity) [direct assay: PMID 15331768]

2. G protein-coupled receptor activity, enabled by NMUR1 [direct assay: PMID 15331768]
   input: GNA11 [PMID 15331768]
   occurs in: plasma membrane [PMID 15331768]
   part of: phospholipase C-activating G protein-coupled receptor signaling pathway [PMID 15331768]
   directly positively regulates (+) step 3 (GNA11 G protein activity) [direct assay: PMID 15331768]

3. G protein activity, enabled by GNA11 [direct assay: PMID 15331768]
   input: PLCD1 [PMID 15331768]
   occurs in: cytoplasmic side of plasma membrane [PMID 18703424]
   part of: phospholipase C-activating G protein-coupled receptor signaling pathway [PMID 15331768]
   directly positively regulates (+) step 4 (PLCD1 phosphatidylinositol-4,5-bisphosphate phospholipase C activity) [direct assay: PMID 31073061]

4. phosphatidylinositol-4,5-bisphosphate phospholipase C activity, enabled by PLCD1 [direct assay: PMID 15331768]
   occurs in: cytoplasmic side of plasma membrane [PMID 15331768]
   output: 1D-myo-inositol 1,4,5-trisphosphate(6-) [PMID 15331768]
   part of: phospholipase C-activating G protein-coupled receptor signaling pathway [PMID 15331768]